Organism: Photobacterium profundum (strain SS9)

Sub-pathway: NAD(+) from deamido-NAD(+) (ammonia route)
Step 1 of 1: NH(3)-dependent NAD(+) synthetase, gene nadE (PBPRB0911), UniProt Q6LIU7, EC 6.3.1.5
  deamido-NAD(+) + NH4(+) + ATP = AMP + diphosphate + NAD(+) + H(+) [RHEA:21188]
  Function: Catalyzes the ATP-dependent amidation of deamido-NAD to form NAD. Uses ammonia as a nitrogen source.
  Evidence for the pathway: by sequence model

Sub-pathway: nicotinate D-ribonucleotide from nicotinate
Step 1 of 1: Nicotinate phosphoribosyltransferase, gene pncB (PBPRA1763), UniProt Q6LRA6, EC 6.3.4.21
  5-phospho-alpha-D-ribose 1-diphosphate + nicotinate + ATP + H2O = nicotinate beta-D-ribonucleotide + ADP + phosphate + diphosphate [RHEA:36163]
  Function: Catalyzes the synthesis of beta-nicotinate D-ribonucleotide from nicotinate and 5-phospho-D-ribose 1-phosphate at the expense of ATP.
  Evidence for the pathway: by sequence model

Sub-pathway: quinolinate from iminoaspartate
Step 1 of 1: Quinolinate synthase, gene nadA (PBPRA2547), UniProt Q6LP50, EC 2.5.1.72
  iminosuccinate + dihydroxyacetone phosphate => quinolinate + phosphate + 2 H2O + H(+) [RHEA:25888]
  Cofactors: [4Fe-4S] cluster
  Location: Cytoplasm
  Evidence for the pathway: by sequence model

Pathway: NAD(+) biosynthesis (cofactor biosynthesis) in Photobacterium profundum (strain SS9).
